# Npc1, Niemann-Pick type C1 (Mus musculus)

Lipid-related gene in the LIPID MAPS Proteome Database (LMP001410). Gene ID 18145. UniProt O35604.

Synonyms: A430089E03Rik; C85354; D18Ertd139e; D18Ertd723e; lcsd; nmf164; spm
Map Location: 18 A1 18 6.15 cM
Function: Intracellular cholesterol transporter which acts in concert with NPC2 and plays an important role in the egress of cholesterol from the endosomal/lysosomal compartment. Both NPC1 and NPC2 function as the cellular 'tag team duo' (TTD) to catalyze the mobilization of cholesterol within the multivesicular environment of the late endosome (LE) to effect egress through the limiting bilayer of the LE. NPC2 binds unesterified cholesterol that has been released from LDLs in the lumen of the late endosomes/lysosomes and transfers it to the cholesterol-binding pocket of the N-terminal domain of NPC1. Cholesterol binds to NPC1 with the hydroxyl group buried in the binding pocket and is exported from the limiting membrane of late endosomes/ lysosomes to the ER and plasma membrane by an unknown mechanism. Binds oxysterol with higher affinity than cholesterol. May play a role in vesicular trafficking in glia, a process that may be crucial for maintaining the structural and functional integrity of nerve terminals.
Induction: Activated by the drugs progesterone and U-18666A which block cholesterol transport out of lysosomes and by the lysosomotropic agent NAH4CL.
Similarity: Belongs to the patched family. {ECO:0000305}.
Similarity: Contains 1 SSD (sterol-sensing) domain. {ECO:0000255 PROSITE-ProRule:PRU00199}.
Subcellular Location: Late endosome membrane; Multi-pass membrane protein. Lysosome membrane; Multi-pass membrane protein.
Subunit: Interacts with TMEM97 (By similarity). Interacts (via the second lumenal domain) with NPC2 in a cholestrol-dependent manner. {ECO:0000250, ECO:0000269 PubMed:22065762}.
Tissue Specificity: Expressed predominantly in perisynaptic astrocytic glial processes. Also expressed in heart, spleen, lung, liver, skeletal muscle, kidney, testis.
KEGG pathways: Lysosome
GO function: cholesterol binding (ISS); hedgehog receptor activity (IEA)
GO process: adult walking behavior (IGI); autophagy (ISO); bile acid metabolic process (ISS); cellular response to low-density lipoprotein particle stimulus (IDA); cellular response to steroid hormone stimulus (IDA); cholesterol efflux (IMP); cholesterol homeostasis (ISS); cholesterol metabolic process (IEA); cholesterol transport (ISS); endocytosis (IMP); establishment of protein localization to membrane (IEA); lysosomal transport (ISS); membrane raft organization (IEA); negative regulation of cell death (IEA); negative regulation of macroautophagy (IMP); protein glycosylation (IDA); response to cadmium ion (IEA); response to drug (IDA)
GO component: endoplasmic reticulum (ISS); endosome (IDA); extracellular region (IDA); extracellular vesicular exosome (IEA); Golgi apparatus (IDA); integral component of plasma membrane (ISS); lysosomal membrane (IEA); lysosome (IDA); membrane (IDA); membrane raft (IDA); nuclear envelope (ISS); perinuclear region of cytoplasm (ISS); plasma membrane (IDA); vesicle (IDA)
Domains: Niemann-Pick C type protein; Patched; Sterol-sensing domain